# Uterus
Organism: Homo sapiens
Source: UniProt tissue, tissue

Members (247):
1. ABO, ACOT11, ACTR3C, ADAMTS5, AGR2, AJAP1, AKR1C1, AKR7L, ALKAL2, AMIGO2, APOL2, APOL4, APOL5, APOL6, ARG2, ASPN, ATP8B2, AVIL, B3GLCT, BIVM, BNC2, C1GALT1C1, C1orf21, CBFA2T2, CD109, CEACAM19, CHRDL2, CHST14, CHSY3, CLCA1, CLCA2, CNFN, CNTN4, COL21A1, COQ8A, CRNN, CYP26A1, CYP2A13, CYS1, DDX54, DDX60, DEFB103B, DEFB104A, DEFB4A, DGKB, DHCR24, DHX37, DMXL1, DNAJC28, DPP4
2. DSTYK, DUSP23, ECM2, EDA, EED, ELF3, EMILIN1, ENPP3, ESR2, FAM170A, FAM72A, FBN3, FCRL3, FGD4, FLNB, FUT10, FUT3, FUT6, FUT9, FXYD1, FZD3, GABBR1, GABRP, GALNT12, GALNT14, GALNT15, GALNT7, GCKR, GIN1, GJA4, GPRC5B, HELLS, HMBOX1, HMGN3, HOPX, HPSE2, HSD17B6, HTR3A, HTR3B, IL18RAP, IL22RA2, INSL4, INSL5, ITGA11, ITGB8, ITLN1, JADE3, JPT2, KCNK1, KCNK3
3. KLK14, KLK7, KLK8, KRTDAP, LBR, LCN2, LEMD2, LHFPL6, LMOD1, LOXL2, LRRC70, LTBP4, LTF, LZTS2, MAMLD1, MAPK8IP2, MCRS1, MDFIC, MEI1, MEX3A, MEX3C, MMP26, MOB1B, MTSS1, MUC1, MUC4, MUCL3, MYH14, MYOCD, MYRF, NCOA7, NEK11, NEK8, NFATC2, NINJ2, NLRP7, NOX1, NPB, NPSR1, NPW, NRG1, NT5DC3, NUCKS1, OLA1, OSGEPL1, P2RY13, PAGE4, PAQR7, PDE1C, PDGFC
4. PEG3, PHF19, PIBF1, PIK3CD, PLA2G3, PLD1, PLPP4, PLS3, PLSCR1, PLSCR3, PLSCR4, PMS2P1, PMS2P2, PORCN, POSTN, PRDM16, PRSS33, PTGER4, PTPRR, PTPRU, RAB41, RAB43, RAD1, RALGPS1, RAMP1, RAP2C, REM1, RNASEL, RNFT1, RPS6KA2, RTP3, RXFP1, RXFP2, SBSN, SCGB1D2, SCGB2A1, SCN7A, SDAD1, SDR16C5, SERPINA2, SH2B2, SH3GL1, SLC22A2, SLC22A3, SLC22A4, SLC24A3, SLC27A6, SLC29A3, SLC39A9, SLC51A
5. SLC51B, SLC6A14, SLC6A19, SLC7A3, SLURP2, SMARCD3, SMIM29, SPAG17, SPDYA, SPTLC3, SRA1, SRPX2, SSTR5, STK33, STMN1, SULF2, SUSD2, SYNCRIP, TCEAL7, TERF2, TFF3, THEM4, TICAM2, TMX3, TNFRSF10B, TNFRSF19, TNFRSF21, TNIP3, TOP6BL, TOPORS, TP53, TREX2, TRIM3, TSEN15, TXNRD2, UGT2B17, UNC80, UPF3A, UPF3B, USH2A, UXT, VSIR, WDR25, WDR77, WNT7A, ZNF653, ZNF71